Receptor: AGB1
Organism: Arabidopsis thaliana

Ligands in cell-cell communication lists:
1. ATBFRUCT1: listed by PlantPhoneDB; from BIOGRID
2. CDC48B (Cell division control protein 48 homolog B): listed by PlantPhoneDB; from BIOGRID
3. CHIA: listed by PlantPhoneDB; from interactome2.0
4. PAP3 (Purple acid phosphatase 3): listed by PlantPhoneDB; from IntAct; from BIOGRID